(D/LGalNAc)1 (Gal)1
KEGG glycan G09904

Properties
Mass: 383.4
Composition: (D/LGalNAc)1 (Gal)1

Cross-references
CCSD
GlyTouCan: G13342FP
JCGGDB: JCGG-STR030857
